Organism: Clostridium botulinum (strain Alaska E43 / Type E3)

Member: Cobyric acid synthase, gene cobQ (CLH_2659), UniProt B2UXD4
  Function: Catalyzes amidations at positions B, D, E, and G on adenosylcobyrinic A,C-diamide. NH(2) groups are provided by glutamine, and one molecule of ATP is hydrogenolyzed for each amidation.
  Evidence for the pathway: by sequence model

Sub-pathway: cob(II)yrinate a,c-diamide from sirohydrochlorin (anaerobic route)
Step 6 of 10: Cobalt-precorrin-5B C(1)-methyltransferase, gene cbiD (CLH_2682), UniProt B2UXF7, EC 2.1.1.195
  Co-precorrin-5B + S-adenosyl-L-methionine = Co-precorrin-6A + S-adenosyl-L-homocysteine [RHEA:26285]
  Function: Catalyzes the methylation of C-1 in cobalt-precorrin-5B to form cobalt-precorrin-6A.
  Evidence for the pathway: by sequence model

Sub-pathway: adenosylcobalamin from cob(II)yrinate a,c-diamide
Step 7 of 7: Adenosylcobinamide-GDP ribazoletransferase, gene cobS (CLH_2665), UniProt B2UXE0, EC 2.7.8.26
  alpha-ribazole + adenosylcob(III)inamide-GDP = adenosylcob(III)alamin + GMP + H(+) [RHEA:16049]
  alpha-ribazole 5'-phosphate + adenosylcob(III)inamide-GDP = adenosylcob(III)alamin 5'-phosphate + GMP + H(+) [RHEA:23560]
  Cofactors: Mg(2+)
  Location: Cell membrane; Multi-pass membrane protein
  Function: Joins adenosylcobinamide-GDP and alpha-ribazole to generate adenosylcobalamin (Ado-cobalamin). Also synthesizes adenosylcobalamin 5'-phosphate from adenosylcobinamide-GDP and alpha-ribazole 5'-phosphate.
  Evidence for the pathway: by sequence model

Pathway: adenosylcobalamin biosynthesis (cofactor biosynthesis) in Clostridium botulinum (strain Alaska E43 / Type E3).
